Enzyme: D-erythronate 2-dehydrogenase
EC 1.1.1.410
Class: Oxidoreductases > Acting on the CH-OH group of donors > With NAD+ or NADP+ as acceptor
Systematic name: D-erythronate:NAD+ 2-oxidoreductase
Also called: denD (gene name)

Reaction:
* D-erythronate + NAD+ = 2-dehydro-D-erythronate + NADH + H+

Substrates:
* D-erythronate; NAD+

Products:
* 2-dehydro-D-erythronate; NADH; H+

Comment:
* The enzyme, characterized from bacteria, is involved in D-erythronate catabolism.

Orthologs:
* D-erythronate 2-dehydrogenase (denD, K22025)

History:
* EC 1.1.1.410 created 2017

References:
* Zhang X et al. Assignment of function to a domain of unknown function: DUF1537 is a new kinase family in catabolic pathways for acid sugars. Proc Natl Acad Sci U S A 113:E4161-9 (2016) PMID:27402745
